Text mining of the figure suggests these Homo sapiens genes: TLR1, TLR2, RAC1, TLR6, TOLLIP, TNF, FADD, TIRAP, LBP, CD14, MYD88, TAB2, IRAK4, TLR4, PDC, CTSK, TLR9, TLR3, IRF7, IRF3, TRAF3, CD40

Caption: Genes from the Toll-like receptor signalling pathway remain differentially expressed 8 h post 4th dose in MAD cohorts. A KEGG (Kyoto encyclopaedia of genes and genomes) diagram is a computerised representation of a biological pathway and its components. Genes and gene families within the plot are represented within the Pan Cancer Immune Profile Panel shown in colour or are in grey. Genes and gene families known to be involved in the pathway but not represented within the panel are shown in white. Genes and gene families that are overexpressed in the KEGG pathway are shown in shades of orange (log2 fold-differences 0 to 2.5). Representative figure for MAD cohort 3 (300 mg dose) D-10 (8 h post-dose). Data on KEGG graph rendered in Pathview
Paper: Evaluation of intranasal TLR2/6 agonist INNA-051: safety, tolerability and proof of pharmacology. Francesca A. Mercuri, et al. ERJ Open Res. 2024 Nov;10(6). PMC11626610, F4
Pathway figure: Genes from the Toll-like receptor signalling pathway remain differentially expressed 8 h post 4th dose in MAD cohorts
